Lipid IV(A) biosynthesis in Paraburkholderia phytofirmans (strain DSM 17436 / LMG 22146 / PsJN) (Burkholderia phytofirmans)

Class: Glycolipid biosynthesis

Sub-pathway: lipid IV(A) from (3R)-3-hydroxytetradecanoyl-[acyl-carrier-protein] and UDP-N-acetyl-alpha-D-glucosamine
Step 1 of 6: Acyl-[acyl-carrier-protein]--UDP-N-acetylglucosamine O-acyltransferase, gene lpxA (Bphyt_2443), UniProt B2T5I2, EC 2.3.1.129
  a (3R)-hydroxyacyl-[ACP] + UDP-N-acetyl-alpha-D-glucosamine = a UDP-3-O-[(3R)-3-hydroxyacyl]-N-acetyl-alpha-D-glucosamine + holo-[ACP] [RHEA:67812]
  Location: Cytoplasm
  Function: Involved in the biosynthesis of lipid A, a phosphorylated glycolipid that anchors the lipopolysaccharide to the outer membrane of the cell.
  Evidence for the pathway: by sequence model
Step 2 of 6: UDP-3-O-acyl-N-acetylglucosamine deacetylase, gene lpxC (Bphyt_3463), UniProt B2SYW8, EC 3.5.1.108
  a UDP-3-O-[(3R)-3-hydroxyacyl]-N-acetyl-alpha-D-glucosamine + H2O = a UDP-3-O-[(3R)-3-hydroxyacyl]-alpha-D-glucosamine + acetate [RHEA:67816]
  Cofactors: Zn(2+)
  Function: Catalyzes the hydrolysis of UDP-3-O-myristoyl-N-acetylglucosamine to form UDP-3-O-myristoylglucosamine and acetate, the committed step in lipid A biosynthesis.
  Evidence for the pathway: by sequence model
